MNXR194418: reaction in the MetaNetX namespace

Reaction: a 5'-end phospho (purine-ribonucleoside) in mRNA (MNXM1091141) + N(2),N(2),N(7)-trimethyl-GDP (MNXM1119498) = a 5'-end (N(2),N(2),N(7)-trimethyl 5'-triphosphoguanosine)-purine ribonucleoside in mRNA (MNXM1135020) + H2O (WATER)
Not balanced or not checked.
Compounds:
- a 5'-end phospho (purine-ribonucleoside) in mRNA (MNXM1091141; rheaG:15697)
- N(2),N(2),N(7)-trimethyl-GDP (MNXM1119498; chebi:156463), C13H19N5O11P2, charge -2, SMILES CN(C)C1=NC2=C(C(=O)N1)[N+](C)=CN2[C@@H]1O[C@H](COP(=O)([O-])OP(=O)([O-])[O-])[C@@H](O)[C@H]1O
- a 5'-end (N(2),N(2),N(7)-trimethyl 5'-triphosphoguanosine)-purine ribonucleoside in mRNA (MNXM1135020; rheaG:16783)
- H2O (WATER; mnx:WATER), H2O, charge 0, SMILES [H]O[H]

The same reaction in each source database:
- Rhea 65360: a 5'-end (N(2),N(2),N(7)-trimethyl 5'-triphosphoguanosine)-purine ribonucleoside in mRNA + H2O = a 5'-end phospho (purine-ribonucleoside) in mRNA + N(2),N(2),N(7)-trimethyl-GDP + 2 H(+)
